Egfr (epidermal growth factor receptor)
Rattus norvegicus, PhosphoSitePlus regulatory sites

Protein type: EC 2.7.10.1; KINASE; Kinase, protein; Membrane protein, integral; Oncoprotein; Protein kinase, TK; Protein kinase, tyrosine (receptor)
UniProt: Q9QX70

Modified sites with a known effect (1):
- Y1091 phosphorylation: TFLPVPEyINQSVPK | function: phosphorylation; enzymatic activity, induced | note: Induces JNK phosphorylation | PMID 35457136
